# UDP-N-acetyl-D-glucosamine + N-Acetyl-D-glucosaminyldiphosphodolichol <=> UDP + N,N'-Chitobiosyldiphosphodolichol
KEGG reaction R05970

Equation:
UDP-N-acetyl-D-glucosamine + N-Acetyl-D-glucosaminyldiphosphodolichol <=> UDP + N,N'-Chitobiosyldiphosphodolichol

Pathways:
  N-Glycan biosynthesis (map00510)
  Various types of N-glycan biosynthesis (map00513)
  Metabolic pathways (map01100)

Modules:
  N-glycan precursor biosynthesis (M00055)

Enzymes:
  N-acetylglucosaminyldiphosphodolichol N-acetylglucosaminyltransferase (EC 2.4.1.141)

Orthologs:
  beta-1,4-N-acetylglucosaminyltransferase (ALG13, K07432): human ALG13; budding yeast ALG13; Arabidopsis AT4G16710
  beta-1,4-N-acetylglucosaminyltransferase (ALG14, K07441): human ALG14; budding yeast ALG14; Arabidopsis AT4G18230

Comment:
  Same as: R04494
